# 1-O-(alk-1-enyl)-2-acyl-glycero-3-phosphoglycerol

SwissLipids class SLM:000508803.
Abbreviation: PG(P-)
Synonyms: Phosphatidylglycerol(P-)
Parent class: Monoacylmonoalkylglycerophosphoglycerol
Formula: C9H14O9PR2
SMILES: C(OCC(COP(OCC(CO)O)(=O)[O-])OC(*)=O)=C*
ChEBI: CHEBI:132532
Subclasses: 1-O-(alk-1Z-enyl)-2-acyl-sn-glycero-3-phospho-(1'-sn-glycerol)
Lipid structures in the class: 1024